Foxd1 (forkhead box D1)
Mus musculus, TRRUST v2

Content: regulatory links found by sentence-based text mining and checked by hand

Activated targets (2):
- Lhb (luteinizing hormone beta): PMID 23284914
- Pgf (placental growth factor): PMID 13678594
